Reaction: 3'-Phosphoadenylyl sulfate + GlcNAcbeta1-6ManOMe <-> Unknown + Adenosine 3',5'-bisphosphate (SABIO-RK)
MetaNetX Reaction: MNXR131142

Homo sapiens: Sulfotransferases (EC 2.8.2).
  - 3'-Phosphoadenylyl sulfate + GlcNAcbeta1-6ManOMe => Adenosine 3',5'-bisphosphate + Unknown; recombinant; pH 7.2, 37 °C; concentration(GlcNAcbeta1-6ManOMe) 0 to 0.001 M, Km(GlcNAcbeta1-6ManOMe) 0.00026 M, concentration(3'-Phosphoadenylyl sulfate) 6e-06 M, Vmax 2.583e-08 mol s^-1 g^-1
  - 3'-Phosphoadenylyl sulfate + GlcNAcbeta1-6ManOMe => Adenosine 3',5'-bisphosphate + Unknown; recombinant; pH 7.5, 30 °C; concentration(3'-Phosphoadenylyl sulfate) 7.5e-06 M, concentration(GlcNAcbeta1-6ManOMe) 0.001 M, Km(GlcNAcbeta1-6ManOMe) 0.0002 M, Km(3'-Phosphoadenylyl sulfate) 1.2e-06 M
Homo sapiens: Sulfotransferases (EC 2.8.2), CHST4 (Q8NCG5). Source: Specificities of N-acetylglucosamine-6-O-sulfotransferases in relation to L-selectin ligand synthesis and tumor-associated enzyme expression (PMID 11726653).
  - GlcNAcbeta1-6ManOMe + 3'-Phosphoadenylyl sulfate => Adenosine 3',5'-bisphosphate + Unknown; recombinant; pH 7.5, 30 °C; Km(3'-Phosphoadenylyl sulfate) 5.9e-06 M, concentration(GlcNAcbeta1-6ManOMe) 0.001 M, concentration(3'-Phosphoadenylyl sulfate) 7.5e-06 M, Km(GlcNAcbeta1-6ManOMe) 0.00114 M
Homo sapiens: Sulfotransferases (EC 2.8.2), CHST2 (Q9Y4C5). Source: Role of the carboxyl-terminal region in the activity of N-acetylglucosamine 6-o-sulfotransferase-1 (PMID 15632306).
  - GlcNAcbeta1-6ManOMe + 3'-Phosphoadenylyl sulfate => Adenosine 3',5'-bisphosphate + Unknown
  - 3'-Phosphoadenylyl sulfate + GlcNAcbeta1-6ManOMe => Unknown + Adenosine 3',5'-bisphosphate
  - GlcNAcbeta1-6ManOMe + 3'-Phosphoadenylyl sulfate => Unknown + Adenosine 3',5'-bisphosphate; recombinant; pH 7.2, 37 °C; Km(3'-Phosphoadenylyl sulfate) 4.6e-06 M, concentration(3'-Phosphoadenylyl sulfate) 0 to 6e-06 M, Vmax 2.583e-08 mol s^-1 g^-1, concentration(GlcNAcbeta1-6ManOMe) 0.001 M